cholesteryl sulfate
Rattus norvegicus, Comparative Toxicogenomics Database, MeSH C007045

Effects on cell and tissue processes:
- [paclobutrazol affects cholesterol metabolic process] which results in decreased abundance of cholesteryl sulfate, in Serum (PMID 35298131)
- [[Selenium deficiency co-treated with T-2 Toxin] affects lipid metabolic process] which results in increased abundance of cholesteryl sulfate, in Heart (PMID 38796086)
